Organism: Homo sapiens
Source: Almen2009, functional category of intercellular communication
Parent category: receptor

Members (4):
1. CD300A, CD300C, CD300LF, CD300LG

Category: cd300